# (-)-alpha-cuprenene synthase
EC 4.2.3.95
Class: Lyases > Carbon-oxygen lyases > Acting on phosphates
Systematic name: (-)-alpha-cuprenene hydrolase [cyclizing, (-)-alpha-cuprenene-forming]
Also called: Cop6

Reaction
(2E,6E)-farnesyl diphosphate = (-)-alpha-cuprenene + diphosphate

Reactions in KEGG
trans,trans-Farnesyl diphosphate <=> (-)-alpha-Cuprenene + Diphosphate (R09895)

Substrates
(2E,6E)-farnesyl diphosphate

Products
(-)-alpha-cuprenene; diphosphate

Comment
The enzyme from the fungus Coprinopsis cinerea produces (-)-alpha-cuprenene with high selectivity.

Orthologs
(-)-alpha-cuprenene synthase (COP6, K22060)

History
EC 4.2.3.95 created 2012

References
Lopez-Gallego F et al. Sesquiterpene synthases Cop4 and Cop6 from Coprinus cinereus: catalytic promiscuity and cyclization of farnesyl pyrophosphate geometric isomers. Chembiochem 11:1093-106 (2010) PMID:20419721
